# References for The DNA-Origami-Protein Nanopore (DOP-NP) Family (TC 1.D.203)

Fragasso, A., N. De Franceschi, P. Stömmer, E.O. van der Sluis, H. Dietz, and C. Dekker. (2021). Reconstitution of Ultrawide DNA Origami Pores in Liposomes for Transmembrane Transport of Macromolecules. ACS Nano 15: 12768-12779.
Shen, Q., Q. Xiong, K. Zhou, Q. Feng, L. Liu, T. Tian, C. Wu, Y. Xiong, T.J. Melia, C.P. Lusk, and C. Lin. (2023). Functionalized DNA-Origami-Protein Nanopores Generate Large Transmembrane Channels with Programmable Size-Selectivity. J. Am. Chem. Soc. 145: 1292-1300.